Curated lipid reactions of one Mus musculus enzyme (SwissLipids):

- H2O + 1,2-diacyl-sn-glycero-3-phospho-1D-myo-inositol-4,5-bisphosphate => 1D-myo-inositol 1,4,5-trisphosphate + 1,2-diacyl-sn-glycerol + H+ [RHEA:33180]

The entry described above is Plcz1 (1-phosphatidylinositol 4,5-bisphosphate phosphodiesterase zeta-1, Q8K4D7), Mus musculus.